# Ercc1-Xpf endonuclease complex
Organism: Mus musculus
Complex Portal accession: CPX-491
Also called: ERCC4-ERCC1 complex
Assembly: Heterodimer

Structure-specific DNA endonuclease with a role in multiple DNA repair pathways. Participates in nucleotide excision repair mechanism by incising a DNA strand on the 5-prime side of the lesion. The complex is also involved in homologous recombination that assists in removing interstrand cross-links.

Properties: The heterodimeric structure of C-terminal domains of both proteins is responsible for the complex formation. The structure exhibits a global pseudo-symmetry with both proteins displaying a very similar architecture. The two domains of ERCC1 and ERCC4 have a large interaction surface. The central hydrophobic core seems to be the main contributor to the association.

Gene Ontology: nucleotide-excision repair (GO:0006289); ERCC4-ERCC1 complex (GO:0070522); single-stranded DNA binding (GO:0003697); single-stranded DNA endodeoxyribonuclease activity (GO:0000014)

Components:
Ercc1 (DNA excision repair protein ERCC-1, UniProt P07903), 1 copy
Ercc4 (DNA repair endonuclease XPF, UniProt Q9QZD4), 1 copy

EC: 3.1
Evidence: biological system reconstruction evidence based on orthology evidence used in manual assertion (ECO:0005544)
References: PMID 23623389